TRNA modification in Variovorax paradoxus (strain S110)

Class: tRNA modification

Member: tRNA-cytidine(32) 2-sulfurtransferase, gene ttcA (Vapar_0974), UniProt C5CNK9, EC 2.8.1.-
  cytidine(32) in tRNA + S-sulfanyl-L-cysteinyl-[cysteine desulfurase] + AH2 + ATP => 2-thiocytidine(32) in tRNA + L-cysteinyl-[cysteine desulfurase] + A + AMP + diphosphate + H(+) [RHEA:57048]
  Cofactors: Mg(2+), [4Fe-4S] cluster
  Location: Cytoplasm
  Function: Catalyzes the ATP-dependent 2-thiolation of cytidine in position 32 of tRNA, to form 2-thiocytidine (s(2)C32). The sulfur atoms are provided by the cysteine/cysteine desulfurase (IscS) system.
  Evidence for the pathway: by sequence model
